Pathway figure: WNT signalling pathways in the intestinal crypt and potential therapeutic targets
Paper: Pathways regulating intestinal stem cells and potential therapeutic targets for radiation enteropathy. Si-Min Chen, et al. Mol Biomed. 2024 Dec;5(NA). PMC11467144, F2
Possible Homo sapiens genes, matched automatically to the figure's text: LRP5, LRP6, RNF43, ZNRF3, CTNNB1, APC, LIG4

Caption: WNT signalling pathways in the intestinal crypt and potential therapeutic targets. Sustained activation of the WNT signaling pathway is dependent on the presence of R-spondin. R-spondin binds to LGR family receptors and also binds to RNF43-ZNRF3, which in turn stabilizes FZD expression. Upon binding to FZD and LRP5-LRP6, the WNT pathway is activated. This activation leads to the activation of the intracellular scrambling protein Dvl (Dishevelled), a crucial component in the WNT signaling cascade. Dvl inhibits the phosphorylation of β-Catenin by disrupting the complex composed of Axin, adenomatous polyposis coli (APC), casein kinase 1 (CK1), and glycogen synthase 3 (GSK3). Accumulated β-catenin then enters the nucleus and promotes transcription by binding to T-cell factor (TCF) and displacing Groucho. The potential targets and their mechanisms of action have been marked with pink boxes
